homocarnosine biosynthesis

Organisms with evidence: Homo sapiens, Gallus gallus
Source: MetaCyc

Reactions in order:
1. 4-aminobutanoate + L-histidine + ATP => H+ + homocarnosine + ADP + phosphate (EC 6.3.2.11; RXN-11222)
   enzyme: homocarnosine synthase, gene not recorded (protein carnosine synthase monomer)
   enzyme: homocarnosine synthase [Homo sapiens], encoded by CARNS1 (A5YM72)
   enzyme: homocarnosine synthase [Gallus gallus], encoded by ATPGD1

Genes (2): CARNS1, ATPGD1

Identifier: PWY66-421
Pathway class: Dipeptide Biosynthesis
Expected taxonomic range: Mammalia
